TMOD1: pathway-derived functional interactions
Reactome functional interaction network. Organism: Homo sapiens.

TMOD1 is acted on by [catalysis, same complex, shared input] MYH3, MYH6, MYH8, MYL1, MYL2, MYL3, MYL4.
TMOD1 is functionally linked, without direction, to [same complex] ACTN2, ACTN3, DES, DMD, MYBPC1, MYBPC2, MYBPC3, NEB, TCAP, TNNC1, TNNC2, TNNI1, TNNI2, TNNI3, TNNT1, TNNT2, TNNT3, TPM1, TPM2, TPM3, TPM4, TTN, VIM.